The DUF95 (DUF95) Family (TC 9.B.98)
====================================

Transporter Classification Database family. Class 9: Incompletely Characterized Transport Systems; subclass 9.B: Putative transport proteins.

The DUF95 family consists of proteins that exhibit 4, 5 or 6 TMSs. They usually contain about 200 aas but can have N-terminal hydrophilic extensions of >100 aas. Members are found in archaea and bacteria. DUF95 domains are found in a few ABC transport systems such as 3.A.1.156.1 where the system may have an extra 4 TMS subunit. Another ABC transport system having this domain is the 18 TMS protein (3.A.1.144.4) which has a 6 + 6 + 6 arrangement, and the last 6 TMSs correspond to the DUF95 domain. It has been suggested that DUF95 proteins are auxilary subunits of bacteriocin ABC exporters (van Belkum et al., 2011). These proteins may be distantly related to TatC (2.A.64).